Organism: Escherichia coli K-12
EC: 3.1.3.15; 4.2.1.19
Copies in the complex: 2

Function
Involved in catalytic activity. D-erythro-1-(imidazol-4-yl)glycerol 3- phosphate = 3-(imidazol-4-yl)-2-oxopropyl phosphate + H(2)O.

Reactions catalysed
D-Erythro-imidazole-glycerol-phosphate => Water + Imidazole acetol-phosphate
L-histidinol-phosphate + Water => Phosphate + L-Histidinol

Enzyme or complex: imidazoleglycerol-phosphate dehydratase / histidinol-phosphatase (Histidine biosynthesis bifunctional protein hisB, hisB, UniProt P06987)